trehalose-cis-keto-mono-mycolate (cpd26570) in ModelSEED biochemistry

formula C98H188O14, charge 0, mass 1588.0; SMILES CCCCCCCCCCCCCCCCCCCCCCCCC(C(=O)OC[C@H]1O[C@H](O[C@H]2O[C@H](CO)[C@@H](O)[C@H](O)[C@H]2O)[C@H](O)[C@@H](O)[C@@H]1O)[C@H](O)CCCCCCCCCCCCCCCCCCCC1CC1CCCCCCCCCCCCCCCCC(=O)C(C)CCCCCCCCCCCCCCCCCC; InChIKey WPVQFTORCFMMCP-WBSUMZSHSA-N

MetaCyc CPD1G-1353

Formed in:
- H2O + 6-O-cis-keto-mycolyl-trehalose-6-phosphate => Phosphate + trehalose-cis-keto-mono-mycolate (rxn26563, EC 3.1.3.12)
- H2O [inside] + ATP [inside] + trehalose-cis-keto-mono-mycolate [inside] => ADP [inside] + Phosphate [inside] + H+ [inside] + trehalose-cis-keto-mono-mycolate [outside] (rxn26666, EC 3.6.3.-)
Consumed in:
- 2 trehalose-cis-keto-mono-mycolate <=> TRHL + trehalose-cis-keto-di-mycolate (rxn26546, EC 2.3.1.-)
- trehalose-cis-keto-mono-mycolate + Mycobacterial-Arabinogalactans <=> TRHL + arabinogalactan-cis-keto-mycolate (rxn26575, EC 2.3.1.-)